Valine, leucine and isoleucine biosynthesis (pathway)

ModelSEED model template for microbial. Each reaction is followed by the functional roles that bring it into a model.

NADH + CO2 + 2-Oxobutyrate <=> NAD + D-erythro-3-Methylmalate (rxn00735; conditional)
  requires: 3-isopropylmalate dehydrogenase (EC 1.1.1.85)
H2O + Citraconate <=> D-erythro-3-Methylmalate (rxn02751; conditional)
H2O + Acetyl-CoA + 3-Methyl-2-oxobutanoate => CoA + H+ + 2-Isopropylmalate (rxn00902; conditional)
  requires: 2-isopropylmalate synthase (EC 2.3.3.13)
H2O + Pyruvate + Acetyl-CoA <=> CoA + H+ + D-Citramalate (rxn05109; conditional)
D-Citramalate <=> H2O + Citraconate (rxn02749; conditional)
Pyruvate + L-Valine <=> L-Alanine + 3-Methyl-2-oxobutanoate (rxn00904; conditional)
  requires: Valine--pyruvate aminotransferase (EC 2.6.1.66)
H2O + NAD + L-Isoleucine <=> NADH + NH3 + H+ + 3MOP (rxn01573; conditional)
  requires: Leucine dehydrogenase (EC 1.4.1.9)
2-Isopropylmalate <=> H2O + 2-Isopropylmaleate (rxn02789; conditional)
  requires: 3-isopropylmalate dehydratase small subunit (EC 4.2.1.33) OR 3-isopropylmalate dehydratase large subunit (EC 4.2.1.33) OR (3-isopropylmalate dehydratase small subunit (EC 4.2.1.33) AND 3-isopropylmalate dehydratase large subunit (EC 4.2.1.33)) OR 3-isopropylmalate dehydratase (EC 4.2.1.33)
3-Isopropylmalate <=> H2O + 2-Isopropylmaleate (rxn02811; conditional)
  requires: 3-isopropylmalate dehydratase small subunit (EC 4.2.1.33) OR 3-isopropylmalate dehydratase large subunit (EC 4.2.1.33) OR (3-isopropylmalate dehydratase small subunit (EC 4.2.1.33) AND 3-isopropylmalate dehydratase large subunit (EC 4.2.1.33)) OR 3-isopropylmalate dehydratase (EC 4.2.1.33)
NAD + 3-Isopropylmalate <=> NADH + H+ + 2-isopropyl-3-oxosuccinate (rxn03062; conditional)
  requires: 3-isopropylmalate dehydrogenase (EC 1.1.1.85)
H+ + 2-isopropyl-3-oxosuccinate => CO2 + 4MOP (rxn01208; conditional)
NADP + 2,3-Dihydroxy-isovalerate <=> NADPH + H+ + 2-Oxo-3-hydroxyisovalerate (rxn03068; conditional)
  requires: Ketol-acid reductoisomerase (EC 1.1.1.86) OR ketol-acid reductoisomerase (EC 1.1.1.86)
NADPH + H+ + 2-Oxo-3-hydroxyisovalerate <=> NADP + (R)-2,3-Dihydroxy-3-methylbutanoate (rxn35530; gapfilling)
(R)-2,3-Dihydroxy-3-methylbutanoate => H2O + 3-Methyl-2-oxobutanoate (rxn15467; conditional)
NADP + 2,3-Dihydroxy-3-methylvalerate <=> NADPH + H+ + (R)-3-Hydroxy-3-methyl-2-oxopentanoate (rxn03435; conditional)
  requires: Ketol-acid reductoisomerase (EC 1.1.1.86) OR ketol-acid reductoisomerase (EC 1.1.1.86)
2-Aceto-2-hydroxybutanoate <=> (R)-3-Hydroxy-3-methyl-2-oxopentanoate (rxn03436; conditional)
  requires: Ketol-acid reductoisomerase (EC 1.1.1.86) OR ketol-acid reductoisomerase (EC 1.1.1.86)
2,3-Dihydroxy-3-methylvalerate => H2O + 3MOP (rxn03437; conditional)
  requires: Dihydroxy-acid dehydratase (EC 4.2.1.9)
Pyruvate + H+ + 2-Oxobutyrate <=> CO2 + 2-Aceto-2-hydroxybutanoate (rxn08043; conditional)
  requires: acetolactate synthase (EC 2.2.1.6)
2 Pyruvate + H+ => CO2 + (S)-2-Acetolactate (rxn15021; conditional)
  requires: (Acetolactate synthase small subunit (EC 2.2.1.6) AND Acetolactate synthase large subunit (EC 2.2.1.6)) OR acetolactate synthase (EC 2.2.1.6)
(S)-2-Acetolactate <=> 2-Oxo-3-hydroxyisovalerate (rxn15511; conditional)
  requires: ketol-acid reductoisomerase (EC 1.1.1.86)